Cancer Transcriptome Dataset Analysis: Comparing Methods of Pathway and Gene Regulatory Network-Based Cluster Identification
Cancer Transcriptome Dataset Analysis: Comparing Methods of Pathway and Gene Regulatory Network-Based Cluster Identification. Seungyoon Nam. OMICS. 2017 Apr 1;21(4):217-224. PMC5393410, FIG. 3.

Several selected NCs from the GC datasets by PATHOME network-derived network clustering method. NCs A–D were derived from GSE36968, and NCs E–G were obtained from GSE27342. The red node colors indicate upregulated genes in GC tumors (compared to normal tissue), while the green node colors represent downregulated genes.

Possible Homo sapiens genes, matched automatically to the figure's text: FGF14, SOCS7, FGF1, FLT1, FGF18, FGF7, FGF2, IL6ST, FOS, IL12RB2, FGF12, IL9R, FGF11, IFNAR1, PDGFA, IL10RB, VEGFB, FGF22, STAM, EGFR, PDGFRA, JAK2, JUN, IL2RA, IL7R, FGF9, JAK3, FGF8, TYK2, IL21R, INS, IL4R, FGF10, IL2RB, SOCS2, HGF, JAK1, IL11RA, CSF3R, KDR, GNAQ, PTPRC, FYN, CCND2, CD247, TCF7L2, FZD4, MMP7, PPARD, LAT, LEF1, LIFR, IRS2, MAP3K3, STAM2, IL23R, SLC2A4, PIK3CD, PIK3CA, MAPK7, PRKCI, STAT1, PLA2G10, GAB2, PLA2G12A, PDPK1, DNM1, PREX1, ITK, PLA2G4F, PLA2G3, CCND3, CNTFR, OSMR, INSR, STAT3, IL2RG, ATF4, CSF2, PLA2G2D, LEPR, PIM1, STAT4, SHC4, RPS6KA6, STAT5B, PLA2G2C, PLA2G6, SHC1, PTPRF, CDK4
